A KEGG ortholog group

Reactions catalysed
* ATP + D-Ribulose 5-phosphate <=> ADP + D-Ribulose 1,5-bisphosphate (R01523)

Pathways
* Carbon fixation in photosynthetic organisms (map00710)
* Metabolic pathways (map01100)
* Microbial metabolism in diverse environments (map01120)
* Carbon metabolism (map01200)

Modules
* Reductive pentose phosphate cycle (Calvin cycle) (M00165)

Functional classification
* Enzymes > 2. Transferases > 2.7  Transferring phosphorus-containing groups > 2.7.1  Phosphotransferases with an alcohol group as acceptor > 2.7.1.19  this ortholog

The ortholog described above: phosphoribulokinase
KEGG ortholog K00855
Symbol: PRK, prk
EC: 2.7.1.19

Genes in model organisms
* Arabidopsis thaliana (thale cress): PRK
* Oryza sativa japonica (Japanese rice): 4330413, 9268984
* Synechocystis sp. PCC 6803: prk

Cross-references
* COG: COG0572
* GO: 0008974

References
* Horsnell PR and Raines CA. Nucleotide sequence of a cDNA clone encoding chloroplast phosphoribulokinase from Arabidopsis thaliana. Plant Mol Biol 17:183-4 (1991) PMID:1651130
